Illustration of the IRE1-RIDD-miRNA Pathway in Luminal Breast Cancer Malignancy
The UPR Transducer IRE1 Promotes Breast Cancer Malignancy by Degrading Tumor Suppressor microRNAs. Kezhong Zhang, et al. iScience. 2020 Sep 25;23(9):101503. PMC7490531, F7

Automatic matches of the figure's words to Homo sapiens gene names (unchecked): XBP1, RET, RAB3B
